# Farnesyltransferase

Organism: Homo sapiens

## Subunits
Protein farnesyltransferase/geranylgeranyltransferase type-1 subunit alpha (FNTA, UniProt P49354), EC 2.5.1.58; 2.5.1.59. Catalyzes the transfer of a farnesyl or geranyl-geranyl moiety from farnesyl or geranyl-geranyl pyrophosphate to a cysteine at the fourth position from the C-terminus of several proteins having the C-terminal sequence Cys-aliphatic-aliphatic-X. The alpha subunit is thought to participate in a stable complex with the substrate. The beta subunit binds the peptide substrate. Through RAC1 prenylation and activation may positively regulate neuromuscular junction development downstream of MUSK (By similarity).
Protein farnesyltransferase subunit beta (FNTB, UniProt P49356), EC 2.5.1.58. Catalyzes the transfer of a farnesyl moiety from farnesyl pyrophosphate to a cysteine at the fourth position from the C-terminus of several proteins. The beta subunit is responsible for peptide-binding.